Ligand: ACTR2
Organism: Homo sapiens
Protein name: Actin-related protein 2

Receptors in cell-cell communication lists:
- ADRB2 (Beta-2 adrenergic receptor): listed by CellTalkDB, LIANA consensus, LRdb, OmniPath ligrecextra; PMID 32196115
- LDLR (Low-density lipoprotein receptor): listed by CellTalkDB, LIANA consensus, LRdb, OmniPath ligrecextra; PMID 32196115
- LRP2 (Low-density lipoprotein receptor-related protein 2): listed by CellTalkDB, LIANA consensus, LRdb, OmniPath ligrecextra; PMID 32196115